Type: protein
Organism: Homo sapiens

Curated causal relations that act on it:
1. Ub:E2 (complex: E2 conjugating enzyme, Ubiquitin) up-regulates the activity of [this protein] by ubiquitination.
  Evidence (PMID 34199813; Homo sapiens): The ubiquitination process is mediated sequentially by three classes of enzymes consisting of a Ub-activating enzyme E1, a Ub-conjugating enzyme E2, and a Ub ligase E3. Ub is first activated by E1 in an adenosine 5′-triphosphate (ATP)-dependent manner t

Regulated entity: RNF215
Identifier: Q9Y6U7
Protein name: RING finger protein 215